Lipopolysaccharide biosynthesis in Vibrio vulnificus (strain CMCP6)

Class: Bacterial outer membrane biogenesis

Member: 2-dehydro-3-deoxyphosphooctonate aldolase, gene kdsA (VV1_0249), UniProt Q8DFG3, EC 2.5.1.55
  D-arabinose 5-phosphate + phosphoenolpyruvate + H2O = 3-deoxy-alpha-D-manno-2-octulosonate-8-phosphate + phosphate [RHEA:14053]
  Location: Cytoplasm
  Evidence for the pathway: by sequence model
Member: 3-deoxy-manno-octulosonate cytidylyltransferase, gene kdsB (VV1_2088), UniProt Q8DAU9, EC 2.7.7.38
  3-deoxy-alpha-D-manno-oct-2-ulosonate + CTP = CMP-3-deoxy-beta-D-manno-octulosonate + diphosphate [RHEA:23448]
  Location: Cytoplasm
  Function: Activates KDO (a required 8-carbon sugar) for incorporation into bacterial lipopolysaccharide in Gram-negative bacteria.
  Evidence for the pathway: by sequence model
